SUMO3
Organism: Homo sapiens
Identifier: P55854
Protein name: Small ubiquitin-related modifier 3

Regulation collected from pathway and interaction resources:
KALRN (Kalirin) acts on SUMO3 [HPRD, PhosphoPoint; PMID 16620772]
Signalling regulators without a cited paper, each activates SUMO3: MAPK8 [Wang]
MYC (Myc proto-oncogene protein) regulates transcription of SUMO3 [HTRIdb; PMID 18414489]
Binding partners, no direction known: PIAS2 [BioGRID, HINT; PMID 27374333, 16524884, 35914814]; PIAS4 [HPRD, SPIKE; PMID 15383276, 16713569]; RCOR1 [SPIKE; PMID 19394292]; SAE1 [HPRD, SPIKE; PMID 12924945, 17353931]; SENP2 [DIP, HINT, HPRD, IntAct, Lit-BM-17; PMID 17099700, 12192048, 25944111, 33961781, 11997515, 25416956]; TDG [HPRD, Lit-BM-17; PMID 16620772, 11889051]; TDP2 [HINT, LMPID; PMID 16524884, 35914814]; UBE2I [HINT, HPRD, IntAct, Lit-BM-17, SPIKE; PMID 11451954, 16524884, 17353931, 21518904, 21949651, 33961781, 12924945, 16620772, 16713569]; USP25 [HINT, LMPID; PMID 18538659, 35914814]; USPL1 [HINT, IntAct; PMID 22878415, 35914814, 37712884, 25416956]; VIM [HPRD, SPIKE; PMID 16169070]; ZCCHC12 [HINT, HuRI, IntAct; PMID 35914814, 32296183]

Intercellular roles and location: intracellular